Scheme for MKP-1-dependent regulation of Na+ reabsorption by hypotonic stress in renal epithelial A6 cells
Hypotonic stress upregulates β- and γ-ENaC expression through suppression of ERK by inducing MKP-1. Naomi Niisato, et al. Am J Physiol Renal Physiol. 2012 Jul 15;303(2):F240-F252. PMC3404587, F13

Scheme for MKP-1-dependent regulation of Na+ reabsorption by hypotonic stress in renal epithelial A6 cells. Under isotonic conditions, active (phosphorylated) ERK suppresses β- and γ-ENaC mRNA expression. Hypotonic stress activates p38. Active p38 promotes MKP-1 mRNA expression and MKP-1 dephosphorylates ERK. Dephosphorylated ERK is inactive and, therefore, ERK no longer inhibits β- and γ-ENaC mRNA expression, leading to increased accumulation of ENaC in a subapical, cytosolic pool. The final hypotonic stress-mediated translocation of newly synthesized ENaC in this subapical pool to the apical membrane is mainly regulated through other signaling pathways, in particular, the JNK-phosphatidylinositol 3-kinase (PI3K) pathway, which is also activated by hypotonicity.

Automatic matches of the figure's words to Homo sapiens gene names (unchecked): MAPK1, PIK3R4, MAPK14, MAPK3, MAPK8, PIK3R6, MAPK11, MAPK12, MAPK13, PIK3R3, MAPK9, PIK3R5, MAPK10, EIF2AK3, DUSP1, PIK3CB, PIK3CD, PIK3CG, PIK3CA
